MYB: innate immunity interactions
Curated in InnateDB. Organism: Homo sapiens.

BCL2 interacts with MYB (physical association; BCL2 dna). chromatin immunoprecipitation assay, T cell, T-lymphocyte cell line, PMID 21795403
BIRC5 interacts with MYB (physical association; BIRC5 dna). chromatin immunoprecipitation assay, T cell, T-lymphocyte cell line, PMID 21795403
EGR1 interacts with MYB (physical association; MYB dna). chromatin immunoprecipitation assay, lymphocyte, chronic myeloid leukemia cell line, PMID 20690147
GFI1 interacts with MYB (physical association; GFI1 dna). chromatin immunoprecipitation assay, monocyte, histiocytic lymphoma cell, PMID 24121275
IL13 interacts with MYB (physical association; IL13 dna). chromatin immunoprecipitation assay, T cell, peripheral blood, PMID 22039304
IL4 interacts with MYB (physical association; IL4 dna). chromatin immunoprecipitation assay, T cell, peripheral blood, PMID 22039304
IRF1 interacts with MYB (transcriptional regulation; MYB dna). electrophoretic mobility supershift assay, promyelocyte, promyelocytic leukemia cell line, PMID 10739671
IRF2 physically interacts with MYB (physical interaction; MYB dna). electrophoretic mobility supershift assay, promyelocyte, promyelocytic leukemia cell line, PMID 10739671
LYZ interacts with MYB (transcriptional regulation; LYZ dna). electrophoretic mobility supershift assay, epithelial cell, lung cancer cell line, PMID 20524209; chromatin immunoprecipitation assay, epithelial cell, lung cancer cell line, PMID 20524209
MPO interacts with MYB (physical association; MPO dna). chromatin immunoprecipitation assay, monocyte, histiocytic lymphoma cell, PMID 24121275
MYB interacts with LEF1 (physical association). affinity chromatography technology, PMID 21795403; anti bait coimmunoprecipitation, T cell, T-lymphocyte cell line, PMID 21795403
MYB physically associates with MYB (physical association). unspecified method, PMID 1944282; chromatin immunoprecipitation assays, B cell, B-cell lymphoma cell, PMID 18093978
PIN1 physically interacts with MYB (physical interaction). coimmunoprecipitation, myeloblast, promyelocytic leukemia cell line, PMID 18359295
TRAF6 interacts with MYB (physical association). anti bait coimmunoprecipitation, B cell, B-cell lymphoma cell, PMID 18093978; affinity chromatography technology, PMID 18093978
TRAF6 interacts with MYB (physical association). chromatin immunoprecipitation assays, B cell, B-cell lymphoma cell, PMID 18093978